Proposed regulatory mechanism of D
Integrated Transcriptomic and Metabolomic Analyses Reveal Key Antioxidant Mechanisms in Dendrobium huoshanense Under Combined Salt and Heat Stress. Xingen Zhang, et al. Plants (Basel). 2025 Aug;14(15). PMC12348163, F9

Proposed regulatory mechanism of D. huoshanense in response to combined salt and high-temperature stress. Key stress-response pathways are highlighted in different colors in the schematic diagram. Combined stress leads to excessive accumulation of reactive oxygen species such as singlet oxygen (1O2), superoxide (O2−), and hydroxyl radicals (OH). The elevated ROS levels activate antioxidant defense systems, in which enzymes such as SOD, CAT, and POD play a key role in ROS detoxification, accompanied by metabolic adaptations including enhanced glutathione metabolism and flavonoid biosynthesis
